Bifunctional protein putA (putA, b1014, UniProt P09546); also called Proline dehydrogenase, Proline oxidase, Delta-1-pyrroline-5-carboxylate dehydrogenase, P5C dehydrogenase

Organism: Escherichia coli K-12 MG1655
EC: 1.5.5.2, 1.2.1.88
General function: Involved in oxidoreductase activity
Specific function: Oxidizes proline to glutamate for use as a carbon and nitrogen source and also function as a transcriptional repressor of the put operon

Pathways:
Alanine, aspartate and glutamate metabolism (ec00250); Arginine and proline metabolism (ec00330)

Reactions:
Pyrroline hydroxycarboxylic acid + NAD + 2 Water <=> L-erythro-4-Hydroxyglutamate + NADH + Hydrogen ion
Pyrroline hydroxycarboxylic acid + NADP + 2 Water <=> L-erythro-4-Hydroxyglutamate + NADPH + Hydrogen ion
L-Proline + Ubiquinone-1 => Hydrogen ion + Ubiquinol-1 + 1-Pyrroline-5-carboxylic acid + L-D-1-Pyrroline-5-carboxylic acid
L-Glutamic-gamma-semialdehyde + NAD + Water => 2 Hydrogen ion + NADH + L-Glutamic acid + L-Glutamate
L-Proline + acceptor => (S)-1-pyrroline-5-carboxylate + reduced acceptor
(S)-1-pyrroline-5-carboxylate + NAD(P)(+) + 2 Water => L-Glutamate + NAD(P)H

Metabolites:
(S)-1-pyrroline-5-carboxylate; FAD; FADH2; Hydrogen ion; Hydroquinone; L-D-1-Pyrroline-5-carboxylic acid; L-Glutamate; L-Glutamic-gamma-semialdehyde; L-Proline; NAD; NADH; NADP; NADPH; Pyrroline hydroxycarboxylic acid; Quinone; Ubiquinol-1; Ubiquinone-1; Water

Gene Ontology:
Function: 1-pyrroline-5-carboxylate dehydrogenase activity; catalytic activity; oxidoreductase activity; oxidoreductase activity, acting on the CH-NH group of donors; oxidoreductase activity, acting on the CH-NH group of donors, NAD or NADP as acceptor; proline dehydrogenase activity
Process: cellular amino acid and derivative metabolic process; cellular amino acid metabolic process; cellular metabolic process; glutamate biosynthetic process; glutamate metabolic process; glutamine family amino acid metabolic process; metabolic process; oxidation reduction; proline biosynthetic process; proline catabolic process; proline metabolic process

References:
PMID 9278503, PMID 16738553, PMID 12514740, PMID 7966312, PMID 3325781, PMID 8905232